Pathway figure: Outline of the current view on role of KCC2-GABAA receptor signaling pathway in chronic constriction injury induced neuropathic pain
Paper: KCC2-GABAA pathway correlates with the analgesic effect of electro-acupuncture in CCI rats. Si-Si Li, et al. Mol Med Rep. 2018 May;17(5):6961-6968. PMC5928653, F5
Possible Homo sapiens genes, matched automatically to the figure's text: GABRA3, GABRA4, GABRQ, SLC12A5, GABRG2, GABRB3, GABRD, GABRB2, GABRR3, GABRG3, GABRP, GABRA1, GABRR2, GABRA5, GABRA6, GABRR1, GABRE, GABRG1, GABRA2, GABRB1

Caption: Outline of the current view on role of KCC2-GABAA receptor signaling pathway in chronic constriction injury induced neuropathic pain. Under normal conditions, KCC2 maintains a low concentration of intracellular Cl-. Peripheral nerve injury causes a differential change of KCC2 expression and function consequently increases intracellular Cl-concentration and hinders GABAA receptor-mediated inhibition of neuronal excitability. The analgesic effects of EA may be achieved via regulation of the KCC2-GABAA receptor signaling pathway in the central sensory. EA, electro-acupuncture.
